Mir346 (MGI:MGI:3619362)
Organism: Mus musculus
Type: Gene Ontology causal activity model

Annotated activities:
- Mir346 acts causally upstream of or within cellular response to amino acid stimulus (occurs in liver) [PMID 20548288]